Reaction catalysed:
- alpha-D-glucose 6-phosphate = beta-D-glucose 6-phosphate
Rhea reactions: alpha-D-glucose 6-phosphate = beta-D-glucose 6-phosphate (RHEA:16249)

Swiss-Prot proteins (5 in 5 organisms):
- Cenchrus ciliaris (Buffelgrass) (Pennisetum ciliare): Q40784
- Escherichia coli (strain K12): yeaD (P39173)
- Haemophilus influenzae (strain ATCC 51907 / DSM 11121 / KW20 / Rd): HI_1317 (P44160)
- Saccharomyces cerevisiae (strain ATCC 204508 / S288c) (Baker's yeast): YMR099C (Q03161)
- Salmonella typhimurium (strain LT2 / SGSC1412 / ATCC 700720): yeaD (Q8ZPV9)

This is EC 5.1.3.15, glucose-6-phosphate 1-epimerase.
Class: Isomerases (EC 5.-.-.-) > Racemases and epimerases (EC 5.1.-.-) > Acting on carbohydrates and derivatives (EC 5.1.3.-)
